One subsystem of iEC55989_1330, a genome-scale metabolic model of Escherichia coli 55989: 1 reaction and 1 gene.

- Isochorismate => Pyruvate + Salicylate in the cytosol. Salicylate synthase (EC 4.2.99.21), encoded by irp.

Subsystem: siderophore biosynthesis